IFNGR1 (Homo sapiens): relations recorded in NCI Pathway Interaction Database
These relations were computed from reaction records, so a cited paper may support only one of the underlying steps.

IFNGR1 catalyses a step that follows the step catalysed by AGT [PMID 1883394, 8125934, 9846481, 10677043, 11287959, 11355880 and 11 more]; PTP4A3 [PMID 1883394, 8125934, 9846481, 10677043, 11287959, 11355880 and 11 more].